Type: synthetic organic

Targets:
- KRAS [KRAS] (allosteric modulator, inhibition; pIC50 8.5; human)
- KRAS [KRAS] (allosteric modulator, inhibition; pKd 9.0; human)
- KRAS [KRAS] (allosteric modulator, inhibition; pKd 7.7; human)

Ligand: AMG410